Proposed model for the remodeling of cholesterol metabolism in the transition from a chemosensitive to a chemoresistant phenotype in human ovarian cancer cells
Cholesterol Homeostasis Modulates Platinum Sensitivity in Human Ovarian Cancer. Daniela Criscuolo, et al. Cells. 2020 Apr;9(4):828. PMC7226826, F7

A proposed model for the remodeling of cholesterol metabolism in the transition from a chemosensitive to a chemoresistant phenotype in human ovarian cancer cells. Drug-sensitive cells show significant activation of the cholesterol biosynthetic pathway and transport of cholesterol through the Golgi apparatus, while uptake of exogenous cholesterol through the LDLR is limited. Drug resistant cells, on the opposite, show reduced levels of FDPS and OSC along the biosynthetic pathway and increased LDL uptake. The inhibition of 3-hydroxy-3-methylglutaryl-coenzyme A reductase (HMGCR), the rate-limiting enzyme of the biosynthetic pathway, by statins induces drug resistance, whereas the reduction of LDL recycling and lipid absorption through extracellular lipid withdrawal or LIPG knockdown sensitizes cells to drug-induced apoptosis. Enzymes whose expression has been analyzed in this work are in bold red. IPP = isopentenyl pyrophosphate; FPP = farnesyl pyrophosphate; TCA = tricarboxylic acid. This image was created using images from Servier Medical Art under Creative Commons Attribution 3.0 Unported License (https://smart.servier.com).
